Organism: Mus musculus
Source: TRRUST v2
Content: regulatory links found by sentence-based text mining and checked by hand

Activated targets (1):
- Mlxipl (MLX interacting protein-like): PMID 19324998

Repressed targets (2):
- Ccnd1 (cyclin D1): PMID 18037966
- Tshb (thyroid stimulating hormone, beta subunit): PMID 16216492

Targets reported both ways (1):
- Abcd2 (ATP-binding cassette, sub-family D member 2): PMID 18834645

Transcription factor: Thrb (thyroid hormone receptor beta)
